Vitamin A
Sus scrofa, Comparative Toxicogenomics Database, MeSH D014801

Effects on cell and tissue processes:
- [Industrial Waste affects vitamin A metabolic process] which results in decreased abundance of Vitamin A metabolite, in Liver (PMID 21550099)
